MNXR123106: reaction in the MetaNetX namespace

Reaction: H(+) (MNXM1) + a soluble [acyl-carrier protein] (MNXM740695) + a [glycine-cleavage complex H protein] N6-[(R)-lipoyl]-L-lysine (MNXM7712) = O-(S-(R)-lipoylpantetheine-4'-phosphoryl)-L-serine residue (MNXM732084) + [glycine cleavage system lipoyl-carrier protein]-L-lysine (MNXM97327)
Mass and charge balanced.
Compounds:
- H(+) (MNXM1; mnx:PROTON), H, charge 1, SMILES [H+]
- a soluble [acyl-carrier protein] (MNXM740695; metacycM:ACP), C14H25N3O8PS*2, charge -1, SMILES [*]N[C@@H](COP(=O)([O-])OCC(C)(C)[C@@H](O)C(=O)NCCC(=O)NCCS)C([*])=O
- a [glycine-cleavage complex H protein] N6-[(R)-lipoyl]-L-lysine (MNXM7712; metacycM:PROTEIN-LIPOYLLYSINE), C14H24N2O2S2*2, charge 0, SMILES [*]N[C@@H](CCCCNC(=O)CCCC[C@H]1CCSS1)C([*])=O
- O-(S-(R)-lipoylpantetheine-4'-phosphoryl)-L-serine residue (MNXM732084; chebi:140529), C22H37N3O9PS3*2, charge -1, SMILES [*]N[C@@H](COP(=O)([O-])OCC(C)(C)[C@@H](O)C(=O)NCCC(=O)NCCSC(=O)CCCC[C@@H]1CCSS1)C([*])=O
- [glycine cleavage system lipoyl-carrier protein]-L-lysine (MNXM97327; metacycM:Gcv-H), C6H13N2O*2, charge 1, SMILES [*]N[C@@H](CCCC[NH3+])C([*])=O

The same reaction in each source database:
- MetaCyc RXN0-1138: [glycine cleavage system lipoyl-carrier protein]-L-lysine + a lipoyl-[acp] => a [glycine-cleavage complex H protein] N6-[(R)-lipoyl]-L-lysine + a soluble [acyl-carrier protein] + H+
